RHEA:48148: ganglioside GT1b (d18:1(4E)/18:0) + H2O = ganglioside GD1b(d18:1(4E)/18:0) + N-acetylneuraminate

Left side:
- ganglioside GT1b (d18:1(4E)/18:0) [α-Neu5Ac-(2→3)-β-Gal-(1→3)-β-GalNAc-(1→4)-[α-Neu5Ac-(2→8)-α-Neu5Ac-(2→3)]-β-Gal-(1→4)-β-Glc-(1↔1')-Cer(d18:1/18:0)(3−)]: CHEBI:88229; formula C95H162N5O47, charge -3; SMILES CCCCCCCCCCCCC/C=C/[C@@H](O)[C@H](CO[C@@H]1O[C@H](CO)[C@@H](O[C@@H]2O[C@H](CO)[C@H](O[C@@H]3O[C@H](CO)[C@H](O)[C@H](O[C@@H]4O[C@H](CO)[C@H](O)[C@H](O[C@]5(C(=O)[O-])C[C@H](O)[C@@H](NC(C)=O)[C@H]([C@H](O)[C@H](O)CO)O5)[C@H]4O)[C@H]3NC(C)=O)[C@H](O[C@]3(C(=O)[O-])C[C@H](O)[C@@H](NC(C)=O)[C@H]([C@H](O)[C@@H](CO)O[C@]4(C(=O)[O-])C[C@H](O)[C@@H](NC(C)=O)[C@H]([C@H](O)[C@H](O)CO)O4)O3)[C@H]2O)[C@H](O)[C@H]1O)NC(=O)CCCCCCCCCCCCCCCCC
- H2O [water]: CHEBI:15377; formula H2O, charge 0; SMILES O
Right side:
- ganglioside GD1b(d18:1(4E)/18:0) [β-Gal-(1→3)-β-GalNAc-(1→4)-[α-Neu5Ac-(2→8)-α-Neu5Ac-(2→3)]-β-Gal-(1→4)-β-Glc-(1↔1')-Cer(d18:1/18:0)(2−)]: CHEBI:88231; formula C84H146N4O39, charge -2; SMILES CCCCCCCCCCCCC/C=C/[C@@H](O)[C@H](CO[C@@H]1O[C@H](CO)[C@@H](O[C@@H]2O[C@H](CO)[C@H](O[C@@H]3O[C@H](CO)[C@H](O)[C@H](O[C@@H]4O[C@H](CO)[C@H](O)[C@H](O)[C@H]4O)[C@H]3NC(C)=O)[C@H](O[C@]3(C(=O)[O-])C[C@H](O)[C@@H](NC(C)=O)[C@H]([C@H](O)[C@@H](CO)O[C@]4(C(=O)[O-])C[C@H](O)[C@@H](NC(C)=O)[C@H]([C@H](O)[C@H](O)CO)O4)O3)[C@H]2O)[C@H](O)[C@H]1O)NC(=O)CCCCCCCCCCCCCCCCC
- N-acetylneuraminate: CHEBI:35418; formula C11H18NO9, charge -1; SMILES CC(=O)N[C@H]1[C@H]([C@H](O)[C@H](O)CO)OC(O)(C(=O)[O-])C[C@@H]1O
Reaction SMILES (left to right): [H][C@@]1([C@H](O)[C@H](O)CO)O[C@@](O[C@H]2[C@@H](O)[C@@H](CO)O[C@@H](O[C@H]3[C@@H](O)[C@@H](CO)O[C@@H](O[C@@H]4[C@H](O[C@]5(C(=O)[O-])C[C@H](O)[C@@H](NC(C)=O)[C@]([H])([C@H](O)[C@@H](CO)O[C@]6(C(=O)[O-])C[C@H](O)[C@@H](NC(C)=O)[C@]([H])([C@H](O)[C@H](O)CO)O6)O5)[C@@H](O)[C@H](O[C@H]5[C@H](O)[C@@H](O)[C@H](OC[C@H](NC(=O)CCCCCCCCCCCCCCCCC)[C@H](O)/C=C/CCCCCCCCCCCCC)O[C@@H]5CO)O[C@@H]4CO)[C@@H]3NC(C)=O)[C@@H]2O)(C(=O)[O-])C[C@H](O)[C@H]1NC(C)=O.[H]O[H]>>[H][C@@]1([C@H](O)[C@H](O)CO)O[C@@](O[C@H](CO)[C@@H](O)[C@]2([H])O[C@@](O[C@@H]3[C@@H](O)[C@H](O[C@H]4[C@H](O)[C@@H](O)[C@H](OC[C@H](NC(=O)CCCCCCCCCCCCCCCCC)[C@H](O)/C=C/CCCCCCCCCCCCC)O[C@@H]4CO)O[C@H](CO)[C@@H]3O[C@@H]3O[C@H](CO)[C@H](O)[C@H](O[C@@H]4O[C@H](CO)[C@H](O)[C@H](O)[C@H]4O)[C@H]3NC(C)=O)(C(=O)[O-])C[C@H](O)[C@H]2NC(C)=O)(C(=O)[O-])C[C@H](O)[C@H]1NC(C)=O.[H][C@@]1([C@H](O)[C@H](O)CO)OC(O)(C(=O)[O-])C[C@H](O)[C@H]1NC(C)=O
Status: approved, chemically balanced.
Specific form of: a ganglioside GT1b (d18:1(4E)) + H2O = a ganglioside GD1b (d18:1(4E)) + N-acetylneuraminate (RHEA:47860)

Literature: PMID:12530538
